Pathway: menaquinone biosynthesis
Organism: Roseiflexus castenholzii (strain DSM 13941 / HLO8)

Class: Quinol/quinone metabolism

Member: 2-succinyl-5-enolpyruvyl-6-hydroxy-3-cyclohexene-1-carboxylate synthase, gene menD (Rcas_4217), UniProt A7NRP8, EC 2.2.1.9
  isochorismate + 2-oxoglutarate + H(+) = 5-enolpyruvoyl-6-hydroxy-2-succinyl-cyclohex-3-ene-1-carboxylate + CO2 [RHEA:25593]
  Cofactors: Mg(2+), Mn(2+), thiamine diphosphate
  Evidence for the pathway: by sequence model

Sub-pathway: menaquinol from 1,4-dihydroxy-2-naphthoate
Step 2 of 2: Demethylmenaquinone methyltransferase, gene menG (Rcas_1295), UniProt A7NF26, EC 2.1.1.163
  a 2-demethylmenaquinol + S-adenosyl-L-methionine = a menaquinol + S-adenosyl-L-homocysteine + H(+) [RHEA:42640]
  Function: Methyltransferase required for the conversion of demethylmenaquinol (DMKH2) to menaquinol (MKH2).
  Evidence for the pathway: by sequence model
